Category: Hemorrhagic Disorders
Organism: Homo sapiens
Source: DisGeNet, disease

Members (3):
- F7, GNAS, TBXA2R